References for The Propionicin PLG-1 (Propionicin PLC-1) Family (TC 9.B.66)
============================================================

Mohamed, S.E. and M.K. Tahoun. (2015). The expression of propionicin PLG-1 gene (plg-1) by lactic starters. J Dairy Res 82: 209-214.